# D-arabinitol 4-dehydrogenase
KEGG ortholog K00007
Symbol: dalD
EC: 1.1.1.11

Reactions catalysed
Mannitol + NAD+ <=> D-Fructose + NADH + H+ (R00868)
D-Arabitol + NAD+ <=> D-Xylulose + NADH + H+ (R05604)

Pathways
Pentose and glucuronate interconversions (map00040)
Fructose and mannose metabolism (map00051)
Metabolic pathways (map01100)

Functional classification
Enzymes > 1. Oxidoreductases > 1.1  Acting on the CH-OH group of donors > 1.1.1  With NAD+ or NADP+ as acceptor > 1.1.1.11  D-arabinitol 4-dehydrogenase

Cross-references
GO: 0047813

References
Heuel H et al. Genes for D-arabinitol and ribitol catabolism from Klebsiella pneumoniae. Microbiology 144 ( Pt 6):1631-9 (1998) PMID:9639934
